Target: hsa-miR-421
Organism: Homo sapiens
Identifier: MIMAT0003339

Regulation collected from pathway and interaction resources:
MYCN (N-myc proto-oncogene protein) regulates transcription of hsa-miR-421 [TransmiR; PMID 20080624]
TGFB1 (Transforming growth factor beta-1 proprotein) induces transcription of hsa-miR-421 [TransmiR; PMID 20705240]